Caption: A. After exposure of young animals (3–4 weeks of age) to an enriched environment for 2 weeks a new LTP inducing signaling pathway appears that involves NMDA type glutamate receptor activation of p38 MAP kinase potentiated by cAMP. B. In conventionally housed animals this signaling pathway is non-functional.
Paper: Long-Lasting and Transgenerational Effects of an Environmental Enrichment on Memory Formation. Junko A. Arai, et al. Brain Res Bull. ;85(1-2):30-35. PMC3070197, Fig. 1
Pathway figure: Long-Lasting and Transgenerational Effects of an Environmental Enrichment on Memory Formation
